Pathway: carnitine metabolism
Organism: Escherichia coli (strain ATCC 8739 / DSM 1576 / NBRC 3972 / NCIMB 8545 / WDCM 00012 / Crooks)

Class: Amine and polyamine metabolism

Member: Crotonobetainyl-CoA reductase, gene caiA (EcolC_3616), UniProt B1IRD7, EC 1.3.8.13
  4-(trimethylamino)butanoyl-CoA + oxidized [electron-transfer flavoprotein] + H(+) = crotonobetainyl-CoA + reduced [electron-transfer flavoprotein] [RHEA:51584]
  Cofactors: FAD
  Location: Cytoplasm
  Evidence for the pathway: by sequence model
Member: L-carnitine CoA-transferase, gene caiB (EcolC_3617), UniProt B1IRD8, EC 2.8.3.21
  crotonobetainyl-CoA + (R)-carnitine = crotonobetaine + (R)-carnitinyl-CoA [RHEA:28526]
  4-(trimethylamino)butanoyl-CoA + (R)-carnitine = (R)-carnitinyl-CoA + 4-(trimethylamino)butanoate [RHEA:28418]
  Location: Cytoplasm
  Function: Catalyzes the reversible transfer of the CoA moiety from gamma-butyrobetainyl-CoA to L-carnitine to generate L-carnitinyl-CoA and gamma-butyrobetaine. Is also able to catalyze the reversible transfer of the CoA moiety from gamma-butyrobetainyl-CoA or L-carnitinyl-CoA to crotonobetaine to generate crotonobetainyl-CoA.
  Evidence for the pathway: by sequence model
Member: Crotonobetaine/carnitine--CoA ligase, gene caiC (EcolC_3618), UniProt B1IRD9, EC 6.2.1.48
  4-(trimethylamino)butanoate + ATP + CoA = 4-(trimethylamino)butanoyl-CoA + AMP + diphosphate [RHEA:55960]
  crotonobetaine + ATP + CoA = crotonobetainyl-CoA + AMP + diphosphate [RHEA:30079]
  (R)-carnitine + ATP + CoA = (R)-carnitinyl-CoA + AMP + diphosphate [RHEA:28514]
  Evidence for the pathway: by sequence model
Member: Carnitinyl-CoA dehydratase, gene caiD (EcolC_3619), UniProt B1IRE0, EC 4.2.1.149
  (R)-carnitinyl-CoA = crotonobetainyl-CoA + H2O [RHEA:28338]
  Function: Catalyzes the reversible dehydration of L-carnitinyl-CoA to crotonobetainyl-CoA.
  Evidence for the pathway: by sequence model
Member: Carnitine operon protein CaiE, gene caiE (EcolC_3620), UniProt B1IRE1
  Function: Overproduction of CaiE stimulates the activity of CaiB and CaiD.
  Evidence for the pathway: by sequence model
Member: L-carnitine/gamma-butyrobetaine antiporter, gene caiT (EcolC_3615), UniProt B1IRD6
  4-(trimethylamino)butanoate(in) + (R)-carnitine(out) = 4-(trimethylamino)butanoate(out) + (R)-carnitine(in) [RHEA:29427]
  Location: Cell inner membrane; Multi-pass membrane protein
  Function: Catalyzes the exchange of L-carnitine for gamma-butyrobetaine.
  Evidence for the pathway: by sequence model
Member: Protein FixA, gene fixA (EcolC_3614), UniProt B1IRD5
  Function: Required for anaerobic carnitine reduction. May bring reductant to CaiA.
  Evidence for the pathway: by sequence model
Member: Protein FixB, gene fixB (EcolC_3613), UniProt B1IRD4
  Function: Required for anaerobic carnitine reduction. May bring reductant to CaiA.
  Evidence for the pathway: by sequence model
